# two pore calcium channel protein 2
KEGG ortholog K14077
Symbol: TPCN2

Pathways:
  Calcium signaling pathway (map04020)
  Lysosome (map04142)
  Pancreatic secretion (map04972)

Functional classification:
  KEGG Orthology (KO) > Brite Hierarchies > Protein families: signaling and cellular processes > Ion channels
  Ion channels > Voltage-gated cation channels > Calcium channel, two-pore (TPC)

Genes in model organisms:
  Homo sapiens (human): TPCN2
  Mus musculus (house mouse): Tpcn2
  Rattus norvegicus (rat): Tpcn2
  Danio rerio (zebrafish): tpcn2

Cross-references:
  GO: 0005245 0072345
  TC: 1.A.1.11.19

References:
  Ruas M et al. Purified TPC isoforms form NAADP receptors with distinct roles for Ca(2+) signaling and endolysosomal trafficking. Curr Biol 20:703-9 (2010) doi:10.1016/j.cub.2010.02.049
  Calcraft PJ et al. NAADP mobilizes calcium from acidic organelles through two-pore channels. Nature 459:596-600 (2009) doi:10.1038/nature08030
